Pathway figure: Proposed models on the inhibitory role of miR‐1‐3p/miR‐206 in HGF‐induced gefitinib resistance
Paper: miR‐1‐3p and miR‐206 sensitizes HGF‐induced gefitinib‐resistant human lung cancer cells through inhibition of c‐Met signalling and EMT . Demin Jiao, et al. J Cell Mol Med. 2018 Jul;22(7):3526-3536. PMC6010770, F8

Caption: Proposed models on the inhibitory role of miR‐1‐3p/miR‐206 in HGF‐induced gefitinib resistance. As depicted in the model, miR‐1‐3p/miR‐206 overcome HGF‐induced gefitinib resistance by targeting c‐Met‐Akt/Erk pathway and epithelial‐mesenchymal transition (EMT) in lung cancer with EGFR activating mutation
